One subsystem of Bordbar2011_TissueSpecific-Myocyte_MetablicNetwork (BioModels MODEL1111070002), a genome-scale metabolic model of Homo sapiens: 24 reactions and 27 genes.

reaction | equation | compartment | EC | gene rule | PMID
Beta oxidation of fatty acid | 7 CoA + 6 FAD + 7 H2O + hexadecenoyl-CoA (C16:1CoA, n-7) + 7 NAD+ → 8 Acetyl-CoA + 6 FADH2 + 7 H+ + 7 NADH | mitochondrion | - | ((NM_006111.1 and NM_000016.2 and NM_001919.2 and NM_004092.2 and NM_005327.2) or (NM_006111.1 and NM_001608.2 and NM_001919.2 and NM_004092.2 and NM_001037811.2) or (NM_006111.1 and NM_001608.2 and NM_001919.2 and NM_004092.2 and NM_004493.2) or (NM_006111.1 and NM_001608.2 and NM_001919.2 and NM_004092.2 and NM_005327.2) or (NM_006111.1 and NM_001033859.1 and NM_001919.2 and NM_004092.2 and NM_001037811.2) or (NM_006111.1 and NM_000018.2 and NM_001919.2 and NM_004092.2 and NM_001037811.2) or (NM_006111.1 and NM_000018.2 and NM_001919.2 and NM_004092.2 and NM_004493.2) or (NM_001608.2 and NM_001919.2 and (NM_000182.3 and NM_000183.1)) or (NM_001033859.1 and NM_001919.2 and (NM_000182.3 and NM_000183.1)) or (NM_006111.1 and NM_000016.2 and NM_001919.2 and NM_004092.2 and NM_001037811.2) or (NM_006111.1 and NM_000016.2 and NM_001919.2 and NM_004092.2 and NM_0... | -
Beta oxidation of odd chain fatty acid | CoA + FAD + H2O + heptadecanoyl CoA (C17:0CoA) + NAD+ → Acetyl-CoA + FADH2 + H+ + NADH + pentadecanoyl-CoA (C15:0CoA) | mitochondrion | - | ((NM_001608.2 and (NM_000182.3 and NM_000183.1)) or (NM_000018.2 and (NM_000182.3 and NM_000183.1)) or (NM_001033859.1 and (NM_000182.3 and NM_000183.1)) or (NM_006111.1 and NM_001608.2 and NM_004092.2 and NM_001037811.2) or (NM_006111.1 and NM_001608.2 and NM_004092.2 and NM_004493.2) or (NM_006111.1 and NM_001608.2 and NM_004092.2 and NM_005327.2) or (NM_006111.1 and NM_014049.3 and NM_004092.2 and NM_001037811.2) or (NM_006111.1 and NM_014049.3 and NM_004092.2 and NM_004493.2) or (NM_006111.1 and NM_014049.3 and NM_004092.2 and NM_005327.2) or (NM_006111.1 and NM_001033859.1 and NM_004092.2 and NM_001037811.2) or (NM_006111.1 and NM_001033859.1 and NM_004092.2 and NM_004493.2) or (NM_006111.1 and NM_001033859.1 and NM_004092.2 and NM_005327.2) or (NM_006111.1 and NM_000018.2 and NM_004092.2 and NM_001037811.2) or (NM_006111.1 and NM_000018.2 and NM_... | -
Beta oxidation of odd chain fatty acid | CoA + FAD + H2O + NAD+ + pentadecanoyl-CoA (C15:0CoA) → Acetyl-CoA + FADH2 + H+ + NADH + tridecanoyl-CoA (C13:0CoA) | mitochondrion | - | ((NM_014049.3 and (NM_000182.3 and NM_000183.1)) or (NM_006111.1 and NM_000016.2 and NM_004092.2 and NM_001037811.2) or (NM_006111.1 and NM_000016.2 and NM_004092.2 and NM_004493.2) or (NM_006111.1 and NM_000016.2 and NM_004092.2 and NM_005327.2) or (NM_006111.1 and NM_001127328.1 and NM_004092.2 and NM_004493.2) or (NM_006111.1 and NM_001127328.1 and NM_004092.2 and NM_005327.2) or (NM_006111.1 and NM_001127328.1 and NM_004092.2 and NM_001037811.2) or (NM_006111.1 and NM_001608.2 and NM_004092.2 and NM_001037811.2) or (NM_006111.1 and NM_001608.2 and NM_004092.2 and NM_004493.2) or (NM_006111.1 and NM_001608.2 and NM_004092.2 and NM_005327.2) or (NM_006111.1 and NM_014049.3 and NM_004092.2 and NM_001037811.2) or (NM_006111.1 and NM_014049.3 and NM_004092.2 and NM_004493.2) or (NM_006111.1 and NM_014049.3 and NM_004092.2 and NM_005327.2) or (NM_001127328.1... | -
Beta oxidation of odd chain fatty acid | CoA + FAD + H2O + NAD+ + tridecanoyl-CoA (C13:0CoA) → Acetyl-CoA + endecanoyl-CoA (C11:0CoA) + FADH2 + H+ + NADH | mitochondrion | - | (NM_006111.1 and NM_001608.2 and NM_004092.2 and NM_005327.2) or (NM_006111.1 and NM_000016.2 and NM_004092.2 and NM_001037811.2) or (NM_006111.1 and NM_001127328.1 and NM_004092.2 and NM_004493.2) or (NM_000016.2 and (NM_000182.3 and NM_000183.1)) or (NM_006111.1 and NM_001608.2 and NM_004092.2 and NM_004493.2) or (NM_006111.1 and NM_000016.2 and NM_004092.2 and NM_005327.2) or (NM_006111.1 and NM_001127328.1 and NM_004092.2 and NM_001037811.2) or (NM_001608.2 and (NM_000182.3 and NM_000183.1)) or (NM_006111.1 and NM_001608.2 and NM_004092.2 and NM_001037811.2) or (NM_006111.1 and NM_000016.2 and NM_004092.2 and NM_004493.2) or (NM_006111.1 and NM_001127328.1 and NM_004092.2 and NM_005327.2) or (NM_001127328.1 and (NM_000182.3 and NM_000183.1)) | -
Beta oxidation of odd chain fatty acid | CoA + endecanoyl-CoA (C11:0CoA) + FAD + H2O + NAD+ → Acetyl-CoA + FADH2 + H+ + NADH + nonanoyl-CoA (C9:0CoA) | mitochondrion | - | (NM_000016.2 and (NM_000182.3 and NM_000183.1)) or (NM_001608.2 and (NM_000182.3 and NM_000183.1)) or (NM_001127328.1 and (NM_000182.3 and NM_000183.1)) or (NM_006111.1 and NM_001608.2 and NM_004092.2 and NM_001037811.2) or (NM_006111.1 and NM_001608.2 and NM_004092.2 and NM_004493.2) or (NM_006111.1 and NM_000016.2 and NM_004092.2 and NM_001037811.2) or (NM_006111.1 and NM_001127328.1 and NM_004092.2 and NM_001037811.2) or (NM_006111.1 and NM_001127328.1 and NM_004092.2 and NM_005327.2) or (NM_006111.1 and NM_000016.2 and NM_004092.2 and NM_005327.2) or (NM_006111.1 and NM_001608.2 and NM_004092.2 and NM_005327.2) or (NM_006111.1 and NM_000016.2 and NM_004092.2 and NM_004493.2) or (NM_006111.1 and NM_001127328.1 and NM_004092.2 and NM_004493.2) | -
Beta oxidation of odd chain fatty acid | CoA + FAD + H2O + NAD+ + nonanoyl-CoA (C9:0CoA) → Acetyl-CoA + FADH2 + H+ + heptanoyl-CoA (C7:0CoA) + NADH | mitochondrion | - | (NM_006111.1 and NM_001608.2 and NM_004092.2 and NM_005327.2) or (NM_006111.1 and NM_000016.2 and NM_004092.2 and NM_001037811.2) or (NM_006111.1 and NM_001127328.1 and NM_004092.2 and NM_001037811.2) or (NM_006111.1 and NM_001127328.1 and NM_004092.2 and NM_004493.2) or (NM_000016.2 and (NM_000182.3 and NM_000183.1)) or (NM_006111.1 and NM_001608.2 and NM_004092.2 and NM_004493.2) or (NM_006111.1 and NM_000016.2 and NM_004092.2 and NM_005327.2) or (NM_001608.2 and (NM_000182.3 and NM_000183.1)) or (NM_006111.1 and NM_001608.2 and NM_004092.2 and NM_001037811.2) or (NM_006111.1 and NM_000016.2 and NM_004092.2 and NM_004493.2) or (NM_006111.1 and NM_001127328.1 and NM_004092.2 and NM_005327.2) or (NM_001127328.1 and (NM_000182.3 and NM_000183.1)) | -
Beta oxidation of odd chain fatty acid | CoA + FAD + H2O + heptanoyl-CoA (C7:0CoA) + NAD+ → Acetyl-CoA + FADH2 + H+ + NADH + Pentanoyl-CoA (C5:0CoA) | mitochondrion | - | (NM_006111.1 and NM_001608.2 and NM_004092.2 and NM_004493.2) or (NM_006111.1 and NM_000016.2 and NM_004092.2 and NM_005327.2) or (NM_006111.1 and NM_001127328.1 and NM_004092.2 and NM_001037811.2) or (NM_006111.1 and NM_001127328.1 and NM_004092.2 and NM_005327.2) or (NM_006111.1 and NM_001608.2 and NM_004092.2 and NM_001037811.2) or (NM_006111.1 and NM_000016.2 and NM_004092.2 and NM_004493.2) or (NM_000016.2 and (NM_000182.3 and NM_000183.1)) or (NM_001127328.1 and (NM_000182.3 and NM_000183.1)) or (NM_006111.1 and NM_001608.2 and NM_004092.2 and NM_005327.2) or (NM_006111.1 and NM_000016.2 and NM_004092.2 and NM_001037811.2) or (NM_006111.1 and NM_001127328.1 and NM_004092.2 and NM_004493.2) or (NM_001608.2 and (NM_000182.3 and NM_000183.1)) | -
Beta oxidation of odd chain fatty acid | CoA + FAD + H2O + NAD+ + Pentanoyl-CoA (C5:0CoA) → Acetyl-CoA + FADH2 + H+ + NADH + Propanoyl-CoA (C3:0CoA) | mitochondrion | - | (NM_006111.1 and NM_000017.2 and NM_004092.2 and NM_001037811.2) or (NM_006111.1 and NM_000016.2 and NM_004092.2 and NM_004493.2) or (NM_006111.1 and NM_001127328.1 and NM_004092.2 and NM_005327.2) or (NM_000016.2 and (NM_000182.3 and NM_000183.1)) or (NM_006111.1 and NM_000016.2 and NM_004092.2 and NM_001037811.2) or (NM_006111.1 and NM_001127328.1 and NM_004092.2 and NM_004493.2) or (NM_006111.1 and NM_000017.2 and NM_004092.2 and NM_004493.2) or (NM_006111.1 and NM_000017.2 and NM_004092.2 and NM_005327.2) or (NM_006111.1 and NM_000016.2 and NM_004092.2 and NM_005327.2) or (NM_000017.2 and (NM_000182.3 and NM_000183.1)) or (NM_006111.1 and NM_001127328.1 and NM_004092.2 and NM_001037811.2) or (NM_001127328.1 and (NM_000182.3 and NM_000183.1)) | -
Beta oxidation of long chain fatty acid | CoA + FAD + H2O + NAD+ + Stearyl-CoA (n-C18:0CoA) → Acetyl-CoA + FADH2 + H+ + NADH + Palmitoyl-CoA (n-C16:0CoA) | mitochondrion | - | ((NM_006111.1 and NM_001608.2 and NM_004092.2 and NM_001037811.2) or (NM_006111.1 and NM_014049.3 and NM_004092.2 and NM_004493.2) or (NM_006111.1 and NM_001033859.1 and NM_004092.2 and NM_005327.2) or (NM_001608.2 and (NM_000182.3 and NM_000183.1)) or (NM_006111.1 and NM_001608.2 and NM_004092.2 and NM_005327.2) or (NM_006111.1 and NM_014049.3 and NM_004092.2 and NM_001037811.2) or (NM_006111.1 and NM_001033859.1 and NM_004092.2 and NM_004493.2) or (NM_006111.1 and NM_000018.2 and NM_004092.2 and NM_005327.2) or (NM_001033859.1 and (NM_000182.3 and NM_000183.1)) or (NM_000018.2 and (NM_000182.3 and NM_000183.1)) or (NM_006111.1 and NM_001608.2 and NM_004092.2 and NM_004493.2) or (NM_006111.1 and NM_014049.3 and NM_004092.2 and NM_005327.2) or (NM_006111.1 and NM_001033859.1 and NM_004092.2 and NM_001037811.2) or (NM_006111.1 and NM_000018.2 and NM_004... | -
Beta oxidation of long chain fatty acid | CoA + FAD + H2O + NAD+ + Palmitoyl-CoA (n-C16:0CoA) → Acetyl-CoA + FADH2 + H+ + NADH + Tetradecanoyl-CoA (n-C14:0CoA) | mitochondrion | - | ((NM_006111.1 and NM_014049.3 and NM_004092.2 and NM_004493.2) or (NM_006111.1 and NM_001033859.1 and NM_004092.2 and NM_001037811.2) or (NM_006111.1 and NM_000018.2 and NM_004092.2 and NM_001037811.2) or (NM_001127328.1 and (NM_000182.3 and NM_000183.1)) or (NM_001033859.1 and (NM_000182.3 and NM_000183.1)) or (NM_006111.1 and NM_000016.2 and NM_004092.2 and NM_001037811.2) or (NM_006111.1 and NM_001127328.1 and NM_004092.2 and NM_004493.2) or (NM_006111.1 and NM_001608.2 and NM_004092.2 and NM_005327.2) or (NM_006111.1 and NM_014049.3 and NM_004092.2 and NM_001037811.2) or (NM_006111.1 and NM_001033859.1 and NM_004092.2 and NM_005327.2) or (NM_000016.2 and (NM_000182.3 and NM_000183.1)) or (NM_014049.3 and (NM_000182.3 and NM_000183.1)) or (NM_006111.1 and NM_000016.2 and NM_004092.2 and NM_005327.2) or (NM_006111.1 and NM_001127328.1 and NM_004092.2... | -
Beta oxidation of long chain fatty acid | CoA + FAD + H2O + NAD+ + Tetradecanoyl-CoA (n-C14:0CoA) → Acetyl-CoA + Dodecanoyl-CoA (n-C12:0CoA) + FADH2 + H+ + NADH | mitochondrion | - | ((NM_006111.1 and NM_000016.2 and NM_004092.2 and NM_005327.2) or (NM_006111.1 and NM_001127328.1 and NM_004092.2 and NM_001037811.2) or (NM_006111.1 and NM_001608.2 and NM_004092.2 and NM_001037811.2) or (NM_006111.1 and NM_001608.2 and NM_004092.2 and NM_004493.2) or (NM_006111.1 and NM_014049.3 and NM_004092.2 and NM_005327.2) or (NM_014049.3 and (NM_000182.3 and NM_000183.1)) or (NM_006111.1 and NM_000016.2 and NM_004092.2 and NM_004493.2) or (NM_006111.1 and NM_001127328.1 and NM_004092.2 and NM_005327.2) or (NM_006111.1 and NM_014049.3 and NM_004092.2 and NM_001037811.2) or (NM_006111.1 and NM_014049.3 and NM_004092.2 and NM_004493.2) or (NM_001608.2 and (NM_000182.3 and NM_000183.1)) or (NM_006111.1 and NM_000016.2 and NM_004092.2 and NM_001037811.2) or (NM_006111.1 and NM_001127328.1 and NM_004092.2 and NM_004493.2) or (NM_006111.1 and NM_001608.... | -
Beta oxidation of fatty acid | CoA + Dodecanoyl-CoA (n-C12:0CoA) + FAD + H2O + NAD+ → Acetyl-CoA + Decanoyl-CoA (C10:0CoA) + FADH2 + H+ + NADH | mitochondrion | - | (NM_001608.2 and (NM_000182.3 and NM_000183.1)) or (NM_001127328.1 and (NM_000182.3 and NM_000183.1)) or (NM_000016.2 and (NM_000182.3 and NM_000183.1)) or (NM_006111.1 and NM_001608.2 and NM_004092.2 and NM_001037811.2) or (NM_006111.1 and NM_001608.2 and NM_004092.2 and NM_004493.2) or (NM_006111.1 and NM_001608.2 and NM_004092.2 and NM_005327.2) or (NM_006111.1 and NM_000016.2 and NM_004092.2 and NM_004493.2) or (NM_006111.1 and NM_000016.2 and NM_004092.2 and NM_005327.2) or (NM_006111.1 and NM_001127328.1 and NM_004092.2 and NM_001037811.2) or (NM_006111.1 and NM_001127328.1 and NM_004092.2 and NM_004493.2) or (NM_006111.1 and NM_000016.2 and NM_004092.2 and NM_001037811.2) or (NM_006111.1 and NM_001127328.1 and NM_004092.2 and NM_005327.2) | -
Beta oxidation of fatty acid | CoA + Decanoyl-CoA (C10:0CoA) + FAD + H2O + NAD+ → Acetyl-CoA + FADH2 + H+ + NADH + Octanoyl-CoA (C8:0CoA) | mitochondrion | - | (NM_001608.2 and (NM_000182.3 and NM_000183.1)) or (NM_001127328.1 and (NM_000182.3 and NM_000183.1)) or (NM_006111.1 and NM_001608.2 and NM_004092.2 and NM_001037811.2) or (NM_006111.1 and NM_000016.2 and NM_004092.2 and NM_005327.2) or (NM_000016.2 and (NM_000182.3 and NM_000183.1)) or (NM_006111.1 and NM_000016.2 and NM_004092.2 and NM_004493.2) or (NM_006111.1 and NM_001127328.1 and NM_004092.2 and NM_001037811.2) or (NM_006111.1 and NM_001608.2 and NM_004092.2 and NM_005327.2) or (NM_006111.1 and NM_000016.2 and NM_004092.2 and NM_001037811.2) or (NM_006111.1 and NM_001608.2 and NM_004092.2 and NM_004493.2) or (NM_006111.1 and NM_001127328.1 and NM_004092.2 and NM_004493.2) or (NM_006111.1 and NM_001127328.1 and NM_004092.2 and NM_005327.2) | -
Beta oxidation of fatty acid | CoA + FAD + H2O + NAD+ + Octanoyl-CoA (C8:0CoA) → Acetyl-CoA + FADH2 + H+ + Hexanoyl-CoA (C6:0CoA) + NADH | mitochondrion | - | (NM_006111.1 and NM_001608.2 and NM_004092.2 and NM_001037811.2) or (NM_006111.1 and NM_001608.2 and NM_004092.2 and NM_004493.2) or (NM_006111.1 and NM_000016.2 and NM_004092.2 and NM_005327.2) or (NM_006111.1 and NM_001127328.1 and NM_004092.2 and NM_005327.2) or (NM_006111.1 and NM_000016.2 and NM_004092.2 and NM_004493.2) or (NM_006111.1 and NM_001127328.1 and NM_004092.2 and NM_004493.2) or (NM_000016.2 and (NM_000182.3 and NM_000183.1)) or (NM_001127328.1 and (NM_000182.3 and NM_000183.1)) or (NM_006111.1 and NM_001608.2 and NM_004092.2 and NM_005327.2) or (NM_006111.1 and NM_000016.2 and NM_004092.2 and NM_001037811.2) or (NM_006111.1 and NM_001127328.1 and NM_004092.2 and NM_001037811.2) or (NM_001608.2 and (NM_000182.3 and NM_000183.1)) | -
Beta oxidation of fatty acid | CoA + FAD + H2O + Hexanoyl-CoA (C6:0CoA) + NAD+ → Acetyl-CoA + Butanoyl-CoA (C4:0CoA) + FADH2 + H+ + NADH | mitochondrion | - | ((NM_006111.1 and NM_000016.2 and NM_004092.2 and NM_001037811.2) or (NM_006111.1 and NM_001127328.1 and NM_004092.2 and NM_004493.2) or (NM_006111.1 and NM_001127328.1 and NM_004092.2 and NM_005327.2) or (NM_000016.2 and (NM_000182.3 and NM_000183.1)) or (NM_006111.1 and NM_000017.2 and NM_004092.2 and NM_004493.2) or (NM_006111.1 and NM_000017.2 and NM_004092.2 and NM_005327.2) or (NM_006111.1 and NM_001127328.1 and NM_004092.2 and NM_001037811.2) or (NM_006111.1 and NM_001608.2 and NM_004092.2 and NM_004493.2) or (NM_006111.1 and NM_001608.2 and NM_004092.2 and NM_005327.2) or (NM_000017.2 and (NM_000182.3 and NM_000183.1)) or (NM_001608.2 and (NM_000182.3 and NM_000183.1)) or (NM_006111.1 and NM_000017.2 and NM_004092.2 and NM_001037811.2) or (NM_006111.1 and NM_000016.2 and NM_004092.2 and NM_004493.2) or (NM_006111.1 and NM_000016.2 and NM_004092... | -
Beta oxidation of fatty acid | Butanoyl-CoA (C4:0CoA) + CoA + FAD + H2O + NAD+ → 2 Acetyl-CoA + FADH2 + H+ + NADH | mitochondrion | - | (NM_006111.1 and NM_000017.2 and NM_004092.2 and NM_004493.2) or (NM_006111.1 and NM_000016.2 and NM_004092.2 and NM_005327.2) or (NM_006111.1 and NM_001127328.1 and NM_004092.2 and NM_001037811.2) or (NM_000017.2 and (NM_000182.3 and NM_000183.1)) or (NM_000016.2 and (NM_000182.3 and NM_000183.1)) or (NM_006111.1 and NM_000017.2 and NM_004092.2 and NM_001037811.2) or (NM_006111.1 and NM_000016.2 and NM_004092.2 and NM_004493.2) or (NM_006111.1 and NM_001127328.1 and NM_004092.2 and NM_005327.2) or (NM_006111.1 and NM_000017.2 and NM_004092.2 and NM_005327.2) or (NM_006111.1 and NM_000016.2 and NM_004092.2 and NM_001037811.2) or (NM_006111.1 and NM_001127328.1 and NM_004092.2 and NM_004493.2) or (NM_001127328.1 and (NM_000182.3 and NM_000183.1)) | -
Beta oxidation of fatty acid | 8 CoA + 7 FAD + 8 H2O + 8 NAD+ + octadecenoyl-CoA (C18:1CoA, n-9) → 9 Acetyl-CoA + 7 FADH2 + 8 H+ + 8 NADH | mitochondrion | - | ((NM_006111.1 and NM_014049.3 and NM_001919.2 and NM_004092.2 and NM_001037811.2) or (NM_006111.1 and NM_014049.3 and NM_001919.2 and NM_004092.2 and NM_004493.2) or (NM_006111.1 and NM_014049.3 and NM_001919.2 and NM_004092.2 and NM_005327.2) or (NM_006111.1 and NM_000018.2 and NM_001919.2 and NM_004092.2 and NM_001037811.2) or (NM_006111.1 and NM_000018.2 and NM_001919.2 and NM_004092.2 and NM_004493.2) or (NM_014049.3 and NM_001919.2 and (NM_000182.3 and NM_000183.1)) or (NM_000018.2 and NM_001919.2 and (NM_000182.3 and NM_000183.1)) or (NM_006111.1 and NM_001608.2 and NM_001919.2 and NM_004092.2 and NM_004493.2) or (NM_006111.1 and NM_001608.2 and NM_001919.2 and NM_004092.2 and NM_005327.2) or (NM_006111.1 and NM_001033859.1 and NM_001919.2 and NM_004092.2 and NM_005327.2) or (NM_001608.2 and NM_001919.2 and (NM_000182.3 and NM_000183.1)) or (NM_006... | -
Beta oxidation of fatty acid | 8 CoA + 6 FAD + 8 H2O + 8 NAD+ + octadecadienoyl-CoA (C18:2CoA, n-6) → 9 Acetyl-CoA + 6 FADH2 + 8 H+ + 8 NADH | mitochondrion | - | ((NM_006111.1 and NM_001608.2 and NM_001359.1 and NM_001919.2 and NM_004092.2 and NM_001037811.2) or (NM_006111.1 and NM_001608.2 and NM_001359.1 and NM_001919.2 and NM_004092.2 and NM_004493.2) or (NM_006111.1 and NM_001608.2 and NM_001359.1 and NM_001919.2 and NM_004092.2 and NM_005327.2) or (NM_006111.1 and NM_014049.3 and NM_001359.1 and NM_001919.2 and NM_004092.2 and NM_001037811.2) or (NM_006111.1 and NM_014049.3 and NM_001359.1 and NM_001919.2 and NM_004092.2 and NM_004493.2) or (NM_006111.1 and NM_014049.3 and NM_001359.1 and NM_001919.2 and NM_004092.2 and NM_005327.2) or (NM_006111.1 and NM_001033859.1 and NM_001359.1 and NM_001919.2 and NM_004092.2 and NM_001037811.2) or (NM_006111.1 and NM_001033859.1 and NM_001359.1 and NM_001919.2 and NM_004092.2 and NM_004493.2) or (NM_006111.1 and NM_001033859.1 and NM_001359.1 and NM_001919.2 and NM_004092.2 and ... | -
Beta oxidation of fatty acid | 8 CoA + 5 FAD + 8 H2O + 8 NAD+ + octadecatrienoyl-CoA (C18:3CoA, n-3) → 9 Acetyl-CoA + 5 FADH2 + 8 H+ + 8 NADH | mitochondrion | - | ((NM_006111.1 and NM_001608.2 and NM_001359.1 and NM_001919.2 and NM_004092.2 and NM_001037811.2) or (NM_006111.1 and NM_001608.2 and NM_001359.1 and NM_001919.2 and NM_004092.2 and NM_004493.2) or (NM_006111.1 and NM_001608.2 and NM_001359.1 and NM_001919.2 and NM_004092.2 and NM_005327.2) or (NM_006111.1 and NM_014049.3 and NM_001359.1 and NM_001919.2 and NM_004092.2 and NM_001037811.2) or (NM_006111.1 and NM_014049.3 and NM_001359.1 and NM_001919.2 and NM_004092.2 and NM_004493.2) or (NM_006111.1 and NM_014049.3 and NM_001359.1 and NM_001919.2 and NM_004092.2 and NM_005327.2) or (NM_006111.1 and NM_001033859.1 and NM_001359.1 and NM_001919.2 and NM_004092.2 and NM_001037811.2) or (NM_006111.1 and NM_001033859.1 and NM_001359.1 and NM_001919.2 and NM_004092.2 and NM_004493.2) or (NM_006111.1 and NM_001033859.1 and NM_001359.1 and NM_001919.2 and NM_004092.2 and ... | -
Beta oxidation of fatty acid | 9 CoA + eicosatrienoyl-CoA (C20:3CoA, n-6) + 6 FAD + 9 H2O + 9 NAD+ → 10 Acetyl-CoA + 6 FADH2 + 9 H+ + 9 NADH | mitochondrion | - | ((NM_006111.1 and NM_014049.3 and NM_001359.1 and NM_001919.2 and NM_004092.2 and NM_001037811.2) or (NM_006111.1 and NM_014049.3 and NM_001359.1 and NM_001919.2 and NM_004092.2 and NM_004493.2) or (NM_006111.1 and NM_014049.3 and NM_001359.1 and NM_001919.2 and NM_004092.2 and NM_005327.2) or (NM_006111.1 and NM_001033859.1 and NM_001359.1 and NM_001919.2 and NM_004092.2 and NM_001037811.2) or (NM_006111.1 and NM_001033859.1 and NM_001359.1 and NM_001919.2 and NM_004092.2 and NM_004493.2) or (NM_006111.1 and NM_001033859.1 and NM_001359.1 and NM_001919.2 and NM_004092.2 and NM_005327.2) or (NM_006111.1 and NM_000018.2 and NM_001359.1 and NM_001919.2 and NM_004092.2 and NM_001037811.2) or (NM_006111.1 and NM_000018.2 and NM_001359.1 and NM_001919.2 and NM_004092.2 and NM_004493.2) or (NM_006111.1 and NM_000018.2 and NM_001359.1 and NM_001919.2 and NM_004092.2 and ... | -
Beta oxidation of fatty acid | 9 CoA + eicosatetraenoyl-CoA (C20:4CoA, n-6) + 5 FAD + 9 H2O + 9 NAD+ → 10 Acetyl-CoA + 5 FADH2 + 9 H+ + 9 NADH | mitochondrion | - | ((NM_006111.1 and NM_014049.3 and NM_001359.1 and NM_001919.2 and NM_004092.2 and NM_005327.2) or (NM_006111.1 and NM_001033859.1 and NM_001359.1 and NM_001919.2 and NM_004092.2 and NM_005327.2) or (NM_006111.1 and NM_000018.2 and NM_001359.1 and NM_001919.2 and NM_004092.2 and NM_005327.2) or (NM_001033859.1 and NM_001359.1 and NM_001919.2 and (NM_000182.3 and NM_000183.1)) or (NM_006111.1 and NM_014049.3 and NM_001359.1 and NM_001919.2 and NM_004092.2 and NM_001037811.2) or (NM_006111.1 and NM_014049.3 and NM_001359.1 and NM_001919.2 and NM_004092.2 and NM_004493.2) or (NM_006111.1 and NM_001033859.1 and NM_001359.1 and NM_001919.2 and NM_004092.2 and NM_001037811.2) or (NM_006111.1 and NM_001033859.1 and NM_001359.1 and NM_001919.2 and NM_004092.2 and NM_004493.2) or (NM_006111.1 and NM_000018.2 and NM_001359.1 and NM_001919.2 and NM_004092.2 and NM_001037811.2... | -
Beta oxidation of fatty acid | 9 CoA + eicosapentaenoyl-CoA (C20:5CoA, n-3) + 4 FAD + 9 H2O + 9 NAD+ → 10 Acetyl-CoA + 4 FADH2 + 9 H+ + 9 NADH | mitochondrion | - | ((NM_006111.1 and NM_014049.3 and NM_001359.1 and NM_001919.2 and NM_004092.2 and NM_004493.2) or (NM_006111.1 and NM_014049.3 and NM_001359.1 and NM_001919.2 and NM_004092.2 and NM_005327.2) or (NM_006111.1 and NM_001033859.1 and NM_001359.1 and NM_001919.2 and NM_004092.2 and NM_005327.2) or (NM_006111.1 and NM_000018.2 and NM_001359.1 and NM_001919.2 and NM_004092.2 and NM_005327.2) or (NM_006111.1 and NM_001033859.1 and NM_001359.1 and NM_001919.2 and NM_004092.2 and NM_001037811.2) or (NM_006111.1 and NM_000018.2 and NM_001359.1 and NM_001919.2 and NM_004092.2 and NM_001037811.2) or (NM_014049.3 and NM_001359.1 and NM_001919.2 and (NM_000182.3 and NM_000183.1)) or (NM_001033859.1 and NM_001359.1 and NM_001919.2 and (NM_000182.3 and NM_000183.1)) or (NM_006111.1 and NM_014049.3 and NM_001359.1 and NM_001919.2 and NM_004092.2 and NM_001037811.2) or (NM_0061... | -
Beta oxidation of fatty acid | 10 CoA + docosapentaenoyl-CoA (C22:5CoA, n-3) + 5 FAD + 10 H2O + 10 NAD+ → 11 Acetyl-CoA + 5 FADH2 + 10 H+ + 10 NADH | mitochondrion | - | (NM_006111.1 and NM_001033859.1 and NM_001359.1 and NM_001919.2 and NM_004092.2 and NM_004493.2) or (NM_006111.1 and NM_001033859.1 and NM_001359.1 and NM_001919.2 and NM_004092.2 and NM_005327.2) or (NM_000018.2 and NM_001359.1 and NM_001919.2 and (NM_000182.3 and NM_000183.1)) or (NM_006111.1 and NM_000018.2 and NM_001359.1 and NM_001919.2 and NM_004092.2 and NM_004493.2) or (NM_006111.1 and NM_001033859.1 and NM_001359.1 and NM_001919.2 and NM_004092.2 and NM_001037811.2) or (NM_006111.1 and NM_000018.2 and NM_001359.1 and NM_001919.2 and NM_004092.2 and NM_001037811.2) or (NM_006111.1 and NM_000018.2 and NM_001359.1 and NM_001919.2 and NM_004092.2 and NM_005327.2) or (NM_001033859.1 and NM_001359.1 and NM_001919.2 and (NM_000182.3 and NM_000183.1)) | -
Beta oxidation of fatty acid | 10 CoA + docosahexaenoyl-CoA (C22:6CoA, n-3) + 4 FAD + 10 H2O + 10 NAD+ → 11 Acetyl-CoA + 4 FADH2 + 10 H+ + 10 NADH | mitochondrion | - | (NM_006111.1 and NM_001033859.1 and NM_001359.1 and NM_001919.2 and NM_004092.2 and NM_001037811.2) or (NM_006111.1 and NM_000018.2 and NM_001359.1 and NM_001919.2 and NM_004092.2 and NM_004493.2) or (NM_006111.1 and NM_000018.2 and NM_001359.1 and NM_001919.2 and NM_004092.2 and NM_005327.2) or (NM_000018.2 and NM_001359.1 and NM_001919.2 and (NM_000182.3 and NM_000183.1)) or (NM_006111.1 and NM_001033859.1 and NM_001359.1 and NM_001919.2 and NM_004092.2 and NM_004493.2) or (NM_006111.1 and NM_001033859.1 and NM_001359.1 and NM_001919.2 and NM_004092.2 and NM_005327.2) or (NM_006111.1 and NM_000018.2 and NM_001359.1 and NM_001919.2 and NM_004092.2 and NM_001037811.2) or (NM_001033859.1 and NM_001359.1 and NM_001919.2 and (NM_000182.3 and NM_000183.1)) | -

Subsystem: Fatty Acid Degradation